TLE1: pathway-derived functional interactions
Reactome functional interaction network. Organism: Homo sapiens.

- TLE1 acts on [catalysis, shared input] RPS27A, UBA52, UBB, UBC.
- TLE1 inhibits (-) [inhibition, same complex, shared input] CTNNB1.
- TLE1 inhibits (-) and is acted on by [activation, inhibition, same complex, same reaction] CREBBP.
- TLE1 inhibits (-) and is acted on by [activation, inhibition] HES6.
- TLE1 is acted on by [activation, same complex, shared input] HDAC1, HES1, PARP1.
- TLE1 is acted on by [activation] CAMK2D.
- TLE1 is acted on by [expression control] FOXA1, FOXA2.
- TLE1 is functionally linked, without direction, to [same complex, same reaction, shared input] CTBP1, TCF7L2, TLE5.
- TLE1 is functionally linked, without direction, to [same complex, same reaction] HNF1A.
- TLE1 is functionally linked, without direction, to [same complex, shared input] HDAC2, HDAC3, HDAC8, LEF1, XIAP.
- TLE1 is functionally linked, without direction, to [same complex] TCF4.
- TLE1 is functionally linked, without direction, to [shared input] APC, BTRC, TBL1X, TBL1XR1.
- TLE1 is inhibited by (-) [inhibition] NLK.